Automatic matches of the figure's words to Homo sapiens gene names (unchecked): BTK, RASA1, EGFR, SOS1, FOS, EGF, JUN, ESR1, CBL, ATF3, ATF2, GRB2, SHC1, SH3GL2, MAPK1, MAP2K2, MAPK14, RPS6KA3, NTRK1, RPS6KA5, RPS6KA1, HDAC3, EPB41L1, NFKBIA, AGAP2, RELA, JAK3, NFKB1, CD19, MAPKAPK2, IL2RG, PRKCD, MAP3K1, MAP2K6, TP53

Caption: (A) MAPK heat diffusion sub-network: pathway extracted from the TieDIE subnetwork using heat diffusion analysis from the MAPK1 network node. (B) p53 heat diffusion sub-network: pathway extracted from the TieDIE solution network using heat diffusion analysis from the TP53 network node. Each node indicates a pathway protein shown as concentric rings. The inner node denotes differential mRNA expression (Benjamini-Hochberg adjusted p < 0.05) bias for genes when comparing the QM-PDAC subtype tumours to those of the other PDAC subtypes (red = QM-PDAC bias, blue = bias towards other subtypes). The second ring indicates the presence of genomic alterations for that gene in each patient’s tumour, with each patient’s tumour being denoted by a spoke within the ring. The third ring shows mRNA expression levels for each tumour sample (red = high, blue = low). The outer ring indicates the PARADIGM inferred pathway activity for that protein in each tumour sample (red = high, blue = low). Arrows indicate known protein-protein interactions extracted from UCSC Super pathway, KEA, ChEA or inferred from the literature. We have attempted to make the visualisation clearer by omitting some interactions between some network nodes.
Paper: Integrative landscape of dysregulated signaling pathways of clinically distinct pancreatic cancer subtypes. Musalula Sinkala, et al. Oncotarget. 2018 Jun 26;9(49):29123-29139. PMC6044387, F6
Pathway figure: MAPK heat diffusion sub-network: pathway extracted from the TieDIE subnetwork using heat diffusion analysis from the MAPK1 network node
